Protoporphyrins
Gallus gallus, Comparative Toxicogenomics Database, MeSH D011524

Effects on cell and tissue processes:
- [Aminolevulinic Acid results in increased porphyrin-containing compound biosynthetic process] which results in increased abundance of Protoporphyrins, in Hepatocytes, Cells, Cultured (PMID 2759551)
- [Aminolevulinic Acid results in increased porphyrin-containing compound biosynthetic process] which results in increased abundance of Protoporphyrins, in Embryo, Nonmammalian, Hepatocytes, Cells, Cultured (PMID 6525176)
- [[Cadmium Chloride co-treated with ferric nitrilotriacetate co-treated with Glutethimide] results in increased porphyrin-containing compound biosynthetic process] which results in increased abundance of Protoporphyrins, in Hepatocytes, Cells, Cultured (PMID 2759551)
- [Cadmium Chloride results in increased porphyrin-containing compound biosynthetic process] which results in decreased abundance of Protoporphyrins, in Hepatocytes, Cells, Cultured (PMID 2759551)
- Deferoxamine promotes the reaction [[Aminolevulinic Acid results in increased porphyrin-containing compound biosynthetic process] which results in increased abundance of Protoporphyrins], in Embryo, Nonmammalian, Hepatocytes, Cells, Cultured (PMID 6525176)
- [Deferoxamine results in increased porphyrin-containing compound biosynthetic process] which results in increased abundance of Protoporphyrins, in Embryo, Nonmammalian, Hepatocytes, Cells, Cultured (PMID 6525176)
- ferric nitrilotriacetate inhibits the reaction [[Aminolevulinic Acid results in increased porphyrin-containing compound biosynthetic process] which results in increased abundance of Protoporphyrins], in Embryo, Nonmammalian, Hepatocytes, Cells, Cultured (PMID 6525176)
- [Glutethimide results in increased porphyrin-containing compound biosynthetic process] which results in increased abundance of Protoporphyrins, in Hepatocytes, Cells, Cultured (PMID 2759551)
- [[Piperonyl Butoxide co-treated with ferric nitrilotriacetate co-treated with Glutethimide] results in increased porphyrin-containing compound biosynthetic process] which results in increased abundance of Protoporphyrins, in Hepatocytes, Cells, Cultured (PMID 2759551)
- [Piperonyl Butoxide results in increased porphyrin-containing compound biosynthetic process] which results in increased abundance of Protoporphyrins, in Hepatocytes, Cells, Cultured (PMID 2759551)
- [[Proadifen co-treated with ferric nitrilotriacetate co-treated with Glutethimide] results in increased porphyrin-containing compound biosynthetic process] which results in increased abundance of Protoporphyrins, in Hepatocytes, Cells, Cultured (PMID 2759551)
